# The 2 TMS Membrane Protein, YjcH (YjcH) Family (TC 9.B.136)

Transporter Classification Database family. Class 9: Incompletely Characterized Transport Systems; subclass 9.B: Putative transport proteins.

YjcH of E. coli is encoded in an operon with the acetate permease, ActP and acetyl-CoA synthetase (AcsA). It could be an auxilary protein functioning with ActP (Moraes and Reithmeier, 2012). Homologues are found in many bacterial and archaeal phyla. YjcH belongs to the DUF485 family.